MNXR135241: 3'-Phosphoadenylylsulfate:keratan 6'-sulfotransferase

Reaction: adenosine 3',5'-bisphosphate (MNXM1103458) = 3'-phosphoadenylyl sulfate (MNXM1104555)
Not balanced or not checked.
Compounds:
- adenosine 3',5'-bisphosphate (MNXM1103458; chebi:58343), C10H11N5O10P2, charge -4, SMILES NC1=NC=NC2=C1N=CN2[C@@H]1O[C@H](COP(=O)([O-])[O-])[C@@H](OP(=O)([O-])[O-])[C@H]1O
- 3'-phosphoadenylyl sulfate (MNXM1104555; chebi:58339), C10H11N5O13P2S, charge -4, SMILES NC1=NC=NC2=C1N=CN2[C@@H]1O[C@H](COP(=O)([O-])OS(=O)(=O)[O-])[C@@H](OP(=O)([O-])[O-])[C@H]1O
EC numbers: 2.8.2.21 (keratan sulfotransferase)

The same reaction in each source database:
- ModelSEED rxn06411 (3'-Phosphoadenylylsulfate:keratan 6'-sulfotransferase; R03553): 3-phosphoadenylylsulfate = Adenosine 3-5-bisphosphate
